BICD2 (bicaudal D homolog 2 (Drosophila))
Signalling relations curated in SPIKE. Organism: Homo sapiens.

Upstream: CREB1 activates (+) BICD2 by transcription regulation. CREB1 TF target genes [Sherman 2010, PMID 20864035]
Upstream: MYC activates (+) BICD2 by transcription regulation. MYC putative target genes [Zeller 2006, PMID 17093053]